Organism: Escherichia coli K-12

Function
Involved in nucleobase transmembrane transporter activity. Transport of allantoin.

Transport
(S)-(+)-allantoin: Extracellular Space => Periplasmic Space (Active); transporter in Outer Membrane
(S)-(+)-allantoin: Periplasmic Space => Cytosol (Active); transporter in Inner Membrane

Enzyme or complex: purine and pyrimidine transporter(allantoin specific) (Putative allantoin permease, ybbW, UniProt P75712)